Organism: Actinidia deliciosa
Specific function: Specific inhibitor of papain family cysteine proteinases. Inhibits papain, chymopapain, bromelain, ficin, human cathepsins B, H and L, actinidain and house dustmite endopeptidase 1, but does not inhibit human bleomycin hydrolase. Inhibits papain with an IC(50) of 2.47 nM. Does not inhibit cysteine proteinases belonging to other families including clostripain, streptopain and calpain.
Domains: SQAPI (PF16845)

Associated metabolites
Bromelain

Gene Ontology
Biological process: defense response
Cellular component: extracellular region
Molecular function: cysteine-type endopeptidase inhibitor activity

References
PMID 14697268, PMID 19885843, PMID 15536427

Protein: Cysteine proteinase inhibitor 1 (UniProt Q6TPK4, HMDBP13956); also called KCPI1, Phytocystatin